Reaction: PMF (MNXM01) [side 1] + 1,6-kestotetraose (MNXM13857) [side 1] = PMF (MNXM01) [side 2] + 1,6-kestotetraose (MNXM13857) [side 2]
Mass and charge balanced. Transport between compartments.
Compounds:
- PMF (MNXM01; mnx:PMF), H, charge 1, SMILES [H+]
- 1,6-kestotetraose (MNXM13857; chebi:64835), C24H42O21, charge 0, SMILES OC[C@H]1O[C@@](CO)(OC[C@H]2O[C@@](CO[C@]3(CO)O[C@H](CO)[C@@H](O)[C@@H]3O)(O[C@H]3O[C@H](CO)[C@@H](O)[C@H](O)[C@H]3O)[C@@H](O)[C@@H]2O)[C@@H](O)[C@@H]1O

The same reaction in each source database:
- ModelSEED: H+ [outside] + 1,6-kestotetraose [outside] = H+ [inside] + 1,6-kestotetraose [inside]

Names: TRANS-RXNAVI-26524.ce.brachyexp.BIFURCOSE_BIFURCOSE

Source identifiers: ModelSEED rxn29548
MetaNetX MNXR178835
